MNXR156519: Lipopolysaccharide with a short O-antigenconsisting of 15 repeat unitsgroup O:43 export

Reaction: Periplasmic lipopolysaccharide group O:43 with a short O antigen polysaccharide [side 1] = Periplasmic lipopolysaccharide group O:43 with a short O antigen polysaccharide [side 2]
Mass and charge balanced. Transport between compartments.
Compounds:
- Periplasmic lipopolysaccharide group O:43 with a short O antigen polysaccharide (MNXM1092133; biggM:LPS43_ST)

The same reaction in each source database:
- BiGG EX_LPS43_ST_e (Lipopolysaccharide with a short O-antigenconsisting of 15 repeat unitsgroup O:43 export): Periplasmic lipopolysaccharide group O:43 with a short O antigen polysaccharide [model boundary] = Periplasmic lipopolysaccharide group O:43 with a short O antigen polysaccharide [extracellular]
- BiGG LPS43TST (Lipopolysaccharide with a short O-antigen consisting of 15 repeat units group O:43 lpt translocase via ATP binding cassette): Periplasmic lipopolysaccharide group O:43 with a short O antigen polysaccharide [extracellular] = Periplasmic lipopolysaccharide group O:43 with a short O antigen polysaccharide [periplasm]
